ABCF1: innate immunity interactions
Curated in InnateDB. Organism: Homo sapiens.

APP interacts with ABCF1 (physical association). protein array, PMID 21832049
EED interacts with ABCF1 (physical association). anti bait coimmunoprecipitation, epithelial cell, prostate gland, PMID 24457600; affinity chromatography technology, PMID 24457600
RNF2 interacts with ABCF1 (physical association). anti bait coimmunoprecipitation, epithelial cell, prostate gland, PMID 24457600; affinity chromatography technology, PMID 24457600